Compound: O-Acylpseudotropine
KEGG compound C17378

Properties:
Formula: C9H14NO2R

Reactions:
Acyl-CoA + Pseudotropine <=> CoA + O-Acylpseudotropine (R08713, EC 2.3.1.186)

Comment:
Generic compound in reaction hierarchy

Cross-references:
PubChem: 96023731
